EC 2.7.1.108: dolichol kinase (BRENDA)
Reaction: CTP + dolichol = CDP + dolichyl phosphate
Class: Transferases > Transferring phosphorus-containing groups > Phosphotransferases with an alcohol group as acceptor
Synonyms: cytidine-5-triphosphate (CTP) dependent dolichol kinase, DK, DK1, DOK1, dolichol kinase, dolichol phosphokinase, dolichol-specific kinase, DOLK, Sec59p
BRENDA pathways: dolichol and dolichyl phosphate biosynthesis
KEGG pathways: N-Glycan biosynthesis
MetaCyc pathways: dolichol and dolichyl phosphate biosynthesis

Burton, W.A.; Scher, M.G.; Waechter, C.J. Enzymatic phosphorylation of dolichol in central nervous tissue (1979), J. Biol. Chem., 254, 7129-7136.
Organisms: Bos taurus
Protein: calf
Natural substrates and products: CTP + dolichol -> CDP + dolichyl phosphate (newly formed dolichyl monophosphate, phosphorylated via CTP is available for biosynthesis of mannosylphosphoryldolichol and N-acetylglucosaminylpyrophosphoryldolichol)
Substrates and products: CTP + dolichol -> CDP + dolichyl phosphate; ATP and GTP are not effective substrates compared to CTP
Metals and ions: Ca2+; Mg2+; Mn2+
Activators (+): 2-mercaptoethanol (slight stimulation); monothioglycerol (slight stimulation)
Inhibitors (-): CDP (end product inhibition)
KM: 0.0065 mM for CTP (pH 7.0, 37°C)
Localisation: membrane
Source tissue: brain
pH optimum: 7
Storage: -17°C, stable for at least 1 month

Rip, J.W.; Carroll, K.K. Properties of a dolichol phosphokinase activity associated with rat liver microsomes (1980), Can. J. Biochem., 58, 1051-1057.
Organisms: Rattus norvegicus, Rattus norvegicus Wistar
Protein: rat; Wistar [Rattus norvegicus]; Wistar [Rattus norvegicus Wistar]
Natural substrates and products: CTP + dolichol -> CDP + dolichyl phosphate [Rattus norvegicus, Rattus norvegicus Wistar]
Substrates and products: ATP cannot replace CTP [Rattus norvegicus, Rattus norvegicus Wistar]
Metals and ions: Ca2+ [Rattus norvegicus]; Mg2+ [Rattus norvegicus]; Mn2+ [Rattus norvegicus]
Activators (+): dithiothreitol (slight stimulation of activity) [Rattus norvegicus]; Triton X-100 [Rattus norvegicus]
Inhibitors (-): CDP [Rattus norvegicus]; EDTA [Rattus norvegicus]; product of the reaction, dolichyl phosphate, is noninhibitory, no inhibition by dithiothreitol [Rattus norvegicus]; Triton X-100 (above 0.5% w/v, activation below) [Rattus norvegicus]
KM: 0.05 mM for dolichol (pH 7.4, 37°C) [Rattus norvegicus]; 4 mM for CTP (pH 7.4, 37°C) [Rattus norvegicus]
Localisation: microsome [Rattus norvegicus]
Source tissue: liver [Rattus norvegicus]
pH optimum: 7-7.5 [Rattus norvegicus]
pH range: 4-10 (about half-maximal activity at pH 6.0 and 8.0) [Rattus norvegicus]

Allen, C.M.; Muth, J.D.; Gildersleeve, N. Extraction and detergent/lipid activation of dolichol kinase (1982), Biochim. Biophys. Acta, 712, 33-41.
Organisms: Bos taurus
Protein: bovine
Natural substrates and products: CTP + dolichol -> CDP + dolichyl phosphate
Metals and ions: Ca2+; Co2+ (divalent cation required for activity, Mg2+, Ca2+ and Co2+ are equally effective); Mg2+ (enzyme is dependent on divalent cations); Zn2+ is not effective
Activators (+): dimyristoylphosphatidylcholine (stimulatory in 1:1 ratio with deoxycholate); sodium dodecylsulfate is ineffective in stimulating enzymic activity; Triton X-100
Inhibitors (-): Ca2+ (above 6 mM); Co2+ (above 6 mM); Mn2+ (above 6 mM); Mg2+ is not inhibitory; Zn2+
KM: 0.15 mM for CTP (pH 7.5, 35°C, in deoxycholate/dimyristoylphosphatidylcholine 1:1); 0.55 mM for CTP (pH 7.5, 35°C, in Triton X-100/dimyristoylphosphatidylcholine 1:1)
Localisation: membrane; microsome
Source tissue: liver
pH optimum: 8.5
pH range: 6.6-10.2 (broad pH-activity profile with good activity observed from pH 7.0-10.0, about half-maximal activity at pH 6.6 and 10.2)
Storage: -20°C, stored frozen as pellet for months with little loss of activity
Purification: partially

Keller, R.K.; Rottler, G.D.; Cafmeyer, N.; Adair, W.L. Subcellular localization and substrate specificity of dolichol kinase from rat liver (1982), Biochim. Biophys. Acta, 719, 118-125.
Organisms: Rattus norvegicus, Rattus norvegicus Sprague-Dawley
Protein: rat; Sprague-Dawley [Rattus norvegicus]; Sprague-Dawley [Rattus norvegicus Sprague-Dawley]
Natural substrates and products: CTP + dolichol -> CDP + dolichyl phosphate (enzyme can function in augmenting the steady-state levels of dolichyl phosphate by phosphorylating preexisting dolichol molecules) [Rattus norvegicus, Rattus norvegicus Sprague-Dawley]
Substrates and products: CTP + dolichol -> CDP + dolichyl phosphate (pig liver dolichol as substrate, R,S-dolichol-11, dolichol-16, dolichol-19) [Rattus norvegicus, Rattus norvegicus Sprague-Dawley]; CTP + ficaprenol -> CDP + ficaprenyl phosphate [Rattus norvegicus, Rattus norvegicus Sprague-Dawley]; CTP + polyprenol -> CDP + polyprenyl phosphate (polyprenol-16, alpha-trans-polyprenol-16, polyprenol-19) [Rattus norvegicus, Rattus norvegicus Sprague-Dawley]; microsomal enzyme shows a marked preference for saturation of the alpha-isoprene, dolichol-16 and dolichol-19 are 2.5fold more active than the corresponding polyprenols, the enzyme is twice as active against naturally occurring polyprenol-16 (alpha-cis-isoprene) compared to synthetic alpha-trans-polyprenol-16, all-trans-2,3-dihydrosolanesol and solanesol are not substrates [Rattus norvegicus, Rattus norvegicus Sprague-Dawley]
Specific activity: 0.15 µmol/min/mg (relative specific activity in the soluble fraction) [Rattus norvegicus]; 0.21 µmol/min/mg (relative specific activity in the mitochondrial lysosomal fraction) [Rattus norvegicus]; 0.52 µmol/min/mg (relative specific activity in the nuclear fraction) [Rattus norvegicus]; 3.8 µmol/min/mg (relative specific activity in the microsomal fraction, rough and smooth endoplasmic reticulum are found to have higher specific activities than the Golgi fraction) [Rattus norvegicus]
Localisation: cytoplasm [Rattus norvegicus]; endoplasmic reticulum [Rattus norvegicus]; lysosome [Rattus norvegicus]; membrane [Rattus norvegicus]; microsome [Rattus norvegicus]; mitochondrion [Rattus norvegicus]; nucleus [Rattus norvegicus]
Source tissue: liver [Rattus norvegicus]

Gandhi, C.R.; Keenan, R.W. Calmodulin-dependent enzymic phosphorylation of dolichol in Tetrahymena pyriformis (1983), Biochem. J., 216, 317-323.
Organisms: Tetrahymena pyriformis
Natural substrates and products: CTP + dolichol -> CDP + dolichyl phosphate
Substrates and products: ATP, UTP and GTP are ineffective
Metals and ions: Ca2+ (required for maxiumum activity); Mg2+ (required for maxiumum activity); Mn2+ (activated by)
Activators (+): Triton X-100
Inhibitors (-): chlorpromazine; Trifluoperazine
KM: 0.07 mM for dolichol (pH 7.4, 37°C); 3 mM for CTP (pH 7.4, 37°C)
pH optimum: 7.4 (Tris/maleate buffer, second optimum at pH 9.0); 9 (glycine buffer, second optimum at pH 7.4)
pH range: 6.6-9.6 (2 optima, about half-maximal activity at pH 6.6, pH 8.5 and pH 9.6)
Storage: -20°C, stable for at least 15 days

Sakakihara, Y.; Volpe, J.J. Zn2+, not Ca2+, is the most effective cation for activation of dolichol kinase of mammalian brain (1985), J. Biol. Chem., 260, 15413-15419.
Organisms: Bos taurus, Rattus norvegicus, Rattus norvegicus Sprague-Dawley
Protein: calf [Bos taurus]; Sprague-Dawley; cultured C-6 glial cells [Rattus norvegicus]; Sprague-Dawley [Rattus norvegicus Sprague-Dawley]
Natural substrates and products: CTP + dolichol -> CDP + dolichyl phosphate [Rattus norvegicus, Bos taurus, Rattus norvegicus Sprague-Dawley]
Metals and ions: Ca2+ [Rattus norvegicus, Bos taurus]; Cd2+ (slight activation) [Rattus norvegicus]; Co2+ [Rattus norvegicus, Bos taurus]; Fe2+ (slight activation) [Rattus norvegicus]; Mg2+ [Rattus norvegicus, Bos taurus]; not activated by Cu2+ [Rattus norvegicus]; Ni2+ (slight activation) [Rattus norvegicus]; Sr2+ (slight activation) [Rattus norvegicus]; Zn2+ [Bos taurus]; Zn2+ (most effective cation for activation of brain enzyme) [Rattus norvegicus]
Inhibitors (-): trifluoperazine and chlorpromazine are no inhibitors [Rattus norvegicus]
KM: 0.075 mM for dolichol (pH 7.4, 37°C, brain enzyme) [Rattus norvegicus]; 1.62 mM for CTP (pH 7.4, 37°C, brain enzyme) [Rattus norvegicus]
Localisation: microsome [Rattus norvegicus, Bos taurus]
Source tissue: brain [Rattus norvegicus, Bos taurus]

Sumbilla, C.; Waechter, C.J. Properties of brain dolichol kinase activity solubilized with a zwitterionic detergent (1985), Arch. Biochem. Biophys., 238, 75-82.
Organisms: Bos taurus
Protein: calf
Natural substrates and products: CTP + dolichol -> CDP + dolichyl phosphate
Substrates and products: dCTP + dolichol -> dCDP + dolichyl phosphate
Metals and ions: Ca2+; Zn2+ (markedly stimulated by)
Activators (+): (R)-dolichol (C95) (markedly stimulated by addition, Km 0.009 mM); (S)-dolichol (C95) (markedly stimulated by addition, Km 0.009 mM); phosphatidylcholine (stimulated by after dialysis); phosphatidylethanolamine (stimulated by after dialysis)
Inhibitors (-): CDP; dCDP; EDTA; not inhibited by CMP, ADP, GDP or UDP
Ki: 0.121 mM for CDP (pH 7.2, 37°C)
KM: 0.0077 mM for CTP (pH 7.2, 37°C); 0.0091 mM for dCTP (pH 7.2, 37°C)
Localisation: microsome
Source tissue: brain
pH optimum: 7.5
Storage: -17°C, 65% of original activity retains when stored for 6 weeks; 4°C, no detectable loss of activity when solubilized extract is kept for 24 h

Walter, R.D.; Osikovski, E.; Albiez, E.J. Dolichol kinase in Ascaris suum and Onchocerca volvulus (1985), Mol. Biochem. Parasitol., 14, 211-217.
Organisms: Ascaris suum, Onchocerca volvulus
Substrates and products: CTP + dolichol -> CDP + dolichyl phosphate [Ascaris suum, Onchocerca volvulus]
Metals and ions: Ca2+ (less effective) [Ascaris suum, Onchocerca volvulus]; Mg2+ (enzyme is dependent on divalent cations) [Ascaris suum, Onchocerca volvulus]; Mn2+ (less effective) [Ascaris suum, Onchocerca volvulus]
Activators (+): Triton X-100 [Ascaris suum, Onchocerca volvulus]
Inhibitors (-): CDP [Ascaris suum, Onchocerca volvulus]
KM: Km for dolichol 0.0075 mg/ml [Ascaris suum]; Km for dolichol 0.009 mg/ml [Onchocerca volvulus]; 0.75 mM for CTP (pH 7.4, 37°C) [Onchocerca volvulus]; 0.85 mM for CTP (pH 7.4, 37°C) [Ascaris suum]
Localisation: microsome [Ascaris suum, Onchocerca volvulus]
pH optimum: 7.4 [Ascaris suum, Onchocerca volvulus]
Temperature optimum: 30-37 °C [Ascaris suum, Onchocerca volvulus]

Ravi, K.; Rip, J.W.; Carroll, K.K. Characterization of dolichol kinase from soybean microsomes (1986), Biochim. Biophys. Acta, 875, 618-625.
Organisms: Glycine max
Protein: soybean
Natural substrates and products: CTP + dolichol -> CDP + dolichyl phosphate
Substrates and products: CTP or other phosphate group donors like ATP, GTP or UTP are not required for maximal activity
Metals and ions: Mg2+ (low level of stimulation noted, 80% of maximal activity is observed in absence of divalent kcations)
Activators (+): Triton X-100
Inhibitors (-): CDP; CTP
KM: 0.055 mM for dolichol (pH 7.4, 37°C)
Localisation: membrane; microsome
Source tissue: seedling
pH optimum: 7-8 (second optimum at pH 9.5); 9.5 (second optimum at pH 7.0-8.0)
pH range: 4-11 (no second optimum with Tris-HCl, activity increases fairly linearly between pH 8.0 and 10.0, activity decreases about 25% between pH 9.5 and 10.0 in Chaps buffer)

Itami, T.; Mueck, R.L.; Keenan, R.W. Dolichol kinase in rat sarcoplasmic reticulum membrane preparations (1988), Biochim. Biophys. Acta, 960, 374-381.
Organisms: Rattus norvegicus, Rattus norvegicus Sprague-Dawley
Protein: Sprague-Dawley [Rattus norvegicus, Rattus norvegicus Sprague-Dawley]
Natural substrates and products: CTP + dolichol -> CDP + dolichyl phosphate [Rattus norvegicus, Rattus norvegicus Sprague-Dawley]
Substrates and products: requires CTP as phosphoryl donor [Rattus norvegicus, Rattus norvegicus Sprague-Dawley]
Metals and ions: Ca2+ (activated almost equally well by Ca2+, Zn2+ or Mg2+) [Rattus norvegicus]; Mg2+ (activated almost equally well by Ca2+, Zn2+ or Mg2+) [Rattus norvegicus]; skeletal muscle kinase is not activated by Mn2+ [Rattus norvegicus]; Zn2+ [Rattus norvegicus]
Activators (+): Triton X-100 [Rattus norvegicus]
Inhibitors (-): ATP [Rattus norvegicus]; GTP [Rattus norvegicus]
KM: 0.023 mM for dolichol (pH 7.4, 37°C) [Rattus norvegicus]; 1.5 mM for CTP (pH 7.4, 37°C, skeletal muscle enzyme) [Rattus norvegicus]
Localisation: membrane [Rattus norvegicus]; microsome [Rattus norvegicus]; sarcoplasmic reticulum [Rattus norvegicus]
Source tissue: brain [Rattus norvegicus]; liver [Rattus norvegicus]; muscle (leg muscle) [Rattus norvegicus]; skeletal muscle [Rattus norvegicus]
pH optimum: 7.4-7.7 [Rattus norvegicus]

Rymerson, R.T.; Carroll, K.K.; Rip, J.W. Dolichol and polyprenol kinase activities in microsomes from etiolated rye seedlings (1992), Biochem. Cell Biol., 70, 455-459.
Organisms: Secale cereale
Protein: rye
Activators (+): Triton X-100 (required for optimum activity)
Localisation: microsome
Source tissue: seedling
pH optimum: 8 (shoulder at pH 6.5)

Fernandez, F.; Shridas, P.; Jiang, S.; Aebi, M.; Waechter, C.J. Expression and characterization of a human cDNA that complements the temperature-sensitive defect in dolichol kinase activity in the yeast sec59-1 mutant: the enzymatic phosphorylation of dolichol and diacylglycerol are catalyzed by separate CTP-mediated kinase activities in Saccharomyces cerevisiae (2002), Glycobiology, 12, 555-562.
Organisms: Homo sapiens, Saccharomyces cerevisiae
Protein: clone KIAA1094 from a human brain library [Homo sapiens]; SEC59 (P20048) (yeast, SEC59 gene) [Saccharomyces cerevisiae]
Natural substrates and products: CTP + dolichol -> CDP + dolichyl phosphate (CTP mediated phosphorylation of dolichol, the terminal step in dolichyl monophospate biosynthesis de novo) [Homo sapiens, Saccharomyces cerevisiae]
Substrates and products: CTP + dolichol -> CDP + dolichyl phosphate [Homo sapiens, Saccharomyces cerevisiae]
Localisation: membrane [Homo sapiens, Saccharomyces cerevisiae]; microsome [Homo sapiens, Saccharomyces cerevisiae]
Source tissue: brain [Homo sapiens]
Molecular weight: 59000-60000 Da (SDS-PAGE) [Homo sapiens]; 59270 Da (predicted from cDNA open reading frame) [Homo sapiens]
Cloning: human cDNA complements defect in dolichol kinase activity in Saccharomyces cerevisiae sec59-1 mutant, human SEC59 gene also expressed in Sf-9 cells [Homo sapiens]
Names used: DK [Homo sapiens, Saccharomyces cerevisiae]

Kranz, C.; Jungeblut, C.; Denecke, J.; Erlekotte, A.; Sohlbach, C.; Debus, V.; Kehl, H.G.; Harms, E.; Reith, A.; Reichel, S.; Gröbe, H.; Hammersen, G.; Schwarzer, U.; Marquardt, T. A defect in dolichol phosphate biosynthesis causes a new inherited disorder with death in early infancy (2007), Am. J. Hum. Genet., 80, 433-440.
Organisms: Homo sapiens
Natural substrates and products: CTP + dolichol -> CDP + dolichyl phosphate (DK1 is responsible for the final step of the de novo biosynthesis of dolichol phosphate); CTP + dolichol -> CDP + dolichyl phosphate (DK1 is responsible for the final step of the de novo biosynthesis of dolichol phosphate, defect in human DK1 affects the biosynthesis of dolichol phosphate by the disturbance of the final phosphorylation step, causes lethal phenotype with death in early infancy.; product: dolichyl phosphate is involved in several glycosylation reactions, such as N-glycosylation, glycosylphosphatidylinositol (GPI)-anchor biosynthesis, and C- and O-mannosylation)
Substrates and products: CTP + dolichol -> CDP + dolichyl phosphate (a defect in dolichol phosphate biosynthesis causes a new inherited disorder with death in early infancy)
Cofactors: CTP
Specific activity: extracts gained from patient fibroblasts show remarkably lower enzyme activity than extracts from control cells, in comparison with controls, the decrease in activity was 94.5-98.6% for all patients
Source tissue: fibroblast
Names used: DK1

Shridas, P.; Waechter, C.J. Human dolichol kinase, a polytopic endoplasmic reticulum membrane protein with a cytoplasmically oriented CTP-binding site (2006), J. Biol. Chem., 281, 31696-31704.
Organisms: Homo sapiens
Localisation: endoplasmic reticulum membrane (polytopic membrane protein localized in the endoplasmic reticulum with an N-terminus extended into the lumen and a cytoplasmically oriented C-terminus)
Source tissue: brain
Cloning: overexpression of normal or variant forms of hDK in CHO cells and in yeast sec59-1 cells

Orlowski, J.; Machula, K.; Janik, A.; Zdebska, E.; Palamarczyk, G. Dissecting the role of dolichol in cell wall assembly in the yeast mutants impaired in early glycosylation reactions (2007), Yeast, 24, 239-252.
Organisms: Saccharomyces cerevisiae, Saccharomyces cerevisiae SF402-4D
Protein: temperature-sensitive Saccharomyces cerevisiae mutants, impaired in dolichol kinase (Sec59p) or dolichyl phosphate mannose synthase (Dpm1p) activity have an aberrant cell wall composition and ultrastructure; (Ferro-Novick et al., 1984), temperature sensitive mutants, mutants impaired in Sec59p (sec59-1), cells are defective in CTP-dependent dolichol kinase [Saccharomyces cerevisiae]; (Ferro-Novick et al., 1984), temperature sensitive mutants, mutants impaired in Sec59p (sec59-1), cells are defective in CTP-dependent dolichol kinase [Saccharomyces cerevisiae SF402-4D]
Substrates and products: CTP + dolichol -> CDP + dolichyl phosphate [Saccharomyces cerevisiae, Saccharomyces cerevisiae SF402-4D]
Cofactors: CTP (cytidine-5'-triphosphate) [Saccharomyces cerevisiae]
Source tissue: cell culture (temperature-sensitive Saccharomyces cerevisiae mutants, impaired in dolichol kinase (Sec59p) or dolichyl phosphate mannose synthase (Dpm1p) activity have an aberrant cell wall composition and ultrastructure) [Saccharomyces cerevisiae]
Variants: W332G (mutated Sec59-1p bears the single amino acid substitution Trp(332) to Gly, region predicted to be responsible for the substrate (dolichol) binding) [Saccharomyces cerevisiae]
Names used: cytidine-5-triphosphate (CTP) dependent dolichol kinase [Saccharomyces cerevisiae]; Sec59p [Saccharomyces cerevisiae]

Han, G.S.; OHara, L.; Siniossoglou, S.; Carman, G.M. Characterization of the yeast DGK1-encoded CTP-dependent diacylglycerol kinase (2008), J. Biol. Chem., 283, 20443-20453.
Organisms: Saccharomyces cerevisiae
Protein: CTP transferase domain that is also present in CDS1-encoded CDP-diacylglycerolsynthase
Cofactors: CTP
Names used: Sec59p

Rush, J.S.; Gao, N.; Lehrman, M.A.; Waechter, C.J. Recycling of dolichyl monophosphate to the cytoplasmic leaflet of the endoplasmic reticulum after the cleavage of dolichyl pyrophosphate on the lumenal monolayer (2008), J. Biol. Chem., 283, 4087-4093.
Organisms: Bos taurus
Protein: calf
Substrates and products: CTP + dolichol -> CDP + dolichyl phosphate
Cofactors: CTP
Localisation: microsome (phosphorylation of dolichol on cytoplasmic surface of calf microsomal vesicles to be activated for lipid intermediate synthesis)
Source tissue: brain

Denecke, J.; Kranz, C. Hypoglycosylation due to dolichol metabolism defects (2009), Biochim. Biophys. Acta, 1792, 888-895.
Organisms: Homo sapiens
Natural substrates and products: CTP + dolichol -> CDP + dolichyl phosphate; the chain length of eukaryotic dolichol molecules is species specific and differs from 14-17 isoprene units in unicellular organisms like the yeasts Saccharomyces cerevisiae and Schizosaccharomyces pombe, mammalian cells produce longer dolichol molecules with 18-21 isoprene units
Function: malfunction (a deficiency of dolichol kinase, catalyzing the final step of dolichol phosphate synthesis is the first defect of the dolichyl phosphate pathway known to cause a severe hypoglycosylation phenotype in humans, length, weight and head circumference are normal at birth but secondary microcephaly, developing in the first month of life is a common finding in all patients); malfunction (identifikation of 4 patients who are homozygous for one of 2 mutations (C99S and Y441S) in the corresponding hDK1 gene, the residual activity of mutant is 2-4% when compared with control cells, the mutated alleles fail to complement the temperature-sensitive phenotype of dolichol kinase-deficient yeast cells, whereas the wild-type allele restores the normal growth phenotype, affected patients present with a very severe clinical phenotype, with death in early infancy, 2 of the patients died from dilative cardiomyopathy); metabolism (dolichol metabolim, the enzymatic product dolichyl phosphate is a lipid carrier embedded in the endoplasmic reticulum membrane essential for the synthesis of N-glycans, GPI-anchors and protein C- and O-mannosylation)
Source tissue: fibroblast (dermal)
Names used: DK1; dolichol kinase; dolichol-specific kinase

Juchimiuk, M.; Pasikowska, M.; Zatorska, E.; Laudy, A.E.; Smole?ska-Sym, G.; Palamarczyk, G. Defect in dolichol-dependent glycosylation increases sensitivity of Saccharomyces cerevisiae towards anti-fungal drugs (2010), Yeast, 27, 637-645.
Organisms: Saccharomyces cerevisiae
Protein: SEC59 (P20048)
Function: physiological function (a strain impaired in dolichol kinase function shows aberrant cell wall structure and composition. the strain is resistant to itraconazole, but sensitive to 5-fluorocytosine, amphotericin B, caspofungin. The minimal inhibitory concentration of caspofungin and amphotericin B is 2fold lower for the mutant than for the respective wild-type strain. The sensitivity of the mutant can be brought back to the wild-type level by a multicopy suppressor of the thermosensitive phenotype, the RER2 gene, encoding cis-prenyltransferase involved in dolichol biosynthesis)

Lieu, M.T.; Ng, B.G.; Rush, J.S.; Wood, T.; Basehore, M.J.; Hegde, M.; Chang, R.C.; Abdenur, J.E.; Freeze, H.H.; Wang, R.Y. Severe, fatal multisystem manifestations in a patient with dolichol kinase-congenital disorder of glycosylation (2013), Mol. Genet. Metab., 110, 484-489.
Organisms: Homo sapiens
Protein: DOLK (Q9UPQ8)
Natural substrates and products: CTP + dolichol -> CDP + dolichyl phosphate
Cofactors: CTP
Function: malfunction (human DOLK deficiency, also known as DOLK-CDG or CDG-Im, results in a syndrome that manifests with dilated cardiomyopathy of variable severity, phenotype with dysmorphic features, genital abnormalities, talipes equinovarus, and severe, refractory generalized seizures. Additional multi-systemicmanifestations develop including dilated cardiomyopathy, hepatomegaly, severe insulin-resistant hyperglycemia, and renal failure, which are ultimately fatal in the first months); metabolism (the enzyme catalyzing the final step in the biosynthesis of dolichol phosphate); physiological function (dolichol kinase catalyzes the final step in biosynthesis of dolichol phosphate, which is the oligosaccharide carrier required for protein N-glycosylation)
Localisation: microsome
Source tissue: cell culture
Variants: Q483K (naturally occuring homozygous c.1447C>A DOLK mutation involved in enzyme deficiency and a phenotype with anatomic malformations and multi-systemic dysfunction)
Cloning: gene dolk, genotyping and identification of DOLK mutations
Names used: DOLK

Nakamura, Y. Arabidopsis DOK1 encodes a functional dolichol kinase involved in reproduction (2015), Plant J., 81, 292-303.
Organisms: Arabidopsis thaliana
Protein: EVN (F4J4C8) (gene At3g45040 or DOK1)
Natural substrates and products: CTP + dolichol -> CDP + dolichyl phosphate
Cofactors: CTP
Function: malfunction (the heterozygous T-DNA-tagged AtDOK1 mutant, dok1-1 and dok1-2, plants show developmental defects in male and female gametophytes, including an aberrant pollen structure, low pollen viability, and short siliques. Additionally, the mutations has incomplete penetrance. Mutation of dok-1 may affect development of siliques but not seed maturation or germination in Arabidopsis thaliana. Male gametophytic defect in dok1 heterozygous plants, overview); physiological function (the enzyme is required for reproductive processes in Arabidopsis thaliana)
Source tissue: anther (DOK1 is highly expressed in tapetum cells and microspores during early anther development); microspore; gene AtDOK1 is expressed in specific cell types involved in meristematic activities, analysis of tissue-specific expression of DOK1 by histochemical GUS staining, overview; plant ovule (high expression level); root (root tip of germinating seedlings, and in the founder cells where lateral root growth is initiated); seedling (root tip of germinating seedlings); shoot apex; silique; tapetum
Variants: construction of two independent lines of T-DNA-tagged AtDOK1 mutants, designated dok1-1 (CS822420; SAIL_529_E06) and dok1-2 (CS856101; WiscDsLox443D6), with T-DNA insertions in exons 8 and 13, respectively. Mutant dok1-1/+ and wild-type seed morphologies show no significant differences, and dok1-1/+ and the wild type did not differ in seed germination rates
Cloning: gene At3g45040 or AtDOK1, DNA and amino acid sequence determination and analysis, a cytidylyltransferase motif-containing gene, phylogenetic tree. The gene complements defects in the growth and N-linked glycosylation of the Saccharomyces cerevisiae sec59 mutant, deficient in dolichol kinase Sec59p
Names used: DOK1

Ziogiene, D.; Valaviciute, M.; Norkiene, M.; Timinskas, A.; Gedvilaite, A. Mutations of Kluyveromyces lactis dolichol kinase enhances secretion of recombinant proteins (2019), FEMS Yeast Res., 19, foz024 .
Organisms: Kluyveromyces lactis, Kluyveromyces lactis ATCC 8585, Kluyveromyces lactis CBS 2359, Kluyveromyces lactis DSM 70799, Kluyveromyces lactis NBRC 1267, Kluyveromyces lactis NRRL Y-1140, Kluyveromyces lactis WM37
Protein: KLLA0_D11198g (Q6CR79) (i.e. Candida sphaerica) [Kluyveromyces lactis, Kluyveromyces lactis ATCC 8585, Kluyveromyces lactis CBS 2359, Kluyveromyces lactis DSM 70799, Kluyveromyces lactis NBRC 1267, Kluyveromyces lactis NRRL Y-1140, Kluyveromyces lactis WM37]
Function: malfunction (two mutations in the Kluyveromyces lactis KlSEC59 gene, encoding dolichol kinase (DK), are responsible for an enhanced secretion phenotype in the previously isolated mutant, MD2/1-9. Compared with the temperature-sensitive Saccharomyces cerevisiae sec59-1 mutant, which exhibits reduced N-glycosylation and decreased secretory efficacy, the identified Kluyveromyces lactis DK mutations has fewer effects on glycosylation, as well as on survival at high temperature and cell wall integrity. Mutation leads to reduced dolichol kinase activity and the enhanced secretion phenotype. Despite some glycosylation defects, double DK mutations (G405S/I419S) in the Kluyveromyces lactis mutant strain demonstrate three times the level of recombinant alpha-amylase secretion compared to wild-type strain. Overexpression of potential suppressors KlMNN10, KlSEL1, KlERG20, KlSRT1, KlRER2, KlCAX4, KlLPP1 and KlDPP1 in the DK-mutant strain restores carboxypeptidase Y glycosylation to different extents and, with the exception of KISRT1, reduces alpha-amylase secretion to levels observed in wild-type cells. The mutant strain shows substantial reduction of protein N-glycosylation, secretion efficacy, and growth rate, particularly at the nonpermissive temperature) [Kluyveromyces lactis]
Variants: G405S (naturally occuring mutation, identified in the isolated mutant strain MD2/1-9, the mutation leads to reduced dolichol kinase activity and the enhanced secretion phenotype) [Kluyveromyces lactis]; G405S/I419S (site-directed mutagenesis, despite some glycosylation defects, double DK mutations (G405S and I419S) in the Kluyveromyces lactis mutant strain demonstrate three times the level of recombinant alpha-amylase secretion compared to wild-type strain. Overexpression of potential suppressors KlMNN10, KlSEL1, KlERG20, KlSRT1, KlRER2, KlCAX4, KlLPP1 and KlDPP1 in the DK-mutant strain restores carboxypeptidase Y glycosylation to different extents and, with the exception of KISRT1, reduces alpha-amylase secretion to levels observed in wild-type cells) [Kluyveromyces lactis]; I419S (naturally occuring mutation, identified in the isolated mutant strain MD2/1-9, the mutation leads to reduced dolichol kinase activity and the enhanced secretion phenotype) [Kluyveromyces lactis]; phenotypic characterization of CBS2359-KlSEC59 mutants, overview [Kluyveromyces lactis]
Cloning: gene SEC59, genotyping, DNA and amino acid sequence determination and analysis [Kluyveromyces lactis]
Names used: SEC59 [Kluyveromyces lactis]

Cho, Y.; Yu, C.Y.; Nakamura, Y.; Kanehara, K. Arabidopsis dolichol kinase AtDOK1 is involved in flowering time control (2017), J. Exp. Bot., 68, 3243-3252 .
Organisms: Arabidopsis thaliana
Protein: EVN (F4J4C8)
Natural substrates and products: CTP + dolichol -> CDP + dolichyl phosphate
Cofactors: CTP
Function: AtDOK1 contains a DxxAxxxGxxxGx8KKTxEG motif that is conserved among enzymes utilizing CTP as a substrate, including hDOLK and yeast Sec59p. The motif contains the CTP binding site; physiological function (Arabidopsis thaliana dolichol kinase 1, AtDOK1, is functionally involved in plant reproductive processes. Dolichols are a class of isoprenoids that consist of highly polymerized and unsaturated long-chain isoprenes. They play crucial roles in protein glycosylation including N-glycosylation, because the oligosaccharide is assembled on a lipid carrier, dolichyl diphosphate. Dolichol phosphate mannose (Dol-P-Man) serves as a lipid carrier for the initial steps of N-glycosylation, O-mannosylation, and glycosylphosphatidylinositol (GPI) anchoring. The endoplasmic reticulum-localized catalytically active DOK1 is highly expressed in the meristems and is involved in the control of flowering time, possibly by post-transcriptional regulation including protein glycosylation. DOK1 may post-transcriptionally affect factors that regulate flowering time control because DOK is involved in protein glycosylation, including N-glycosylation, O-mannosylation, and GPI anchoring)
Localisation: endoplasmic reticulum membrane (topology of AtDOK1 in the endoplasmic reticulum membrane, overview. AtDOK1 contains 13 transmembrane (TM) segments (TM1-TM13) with an N-terminus facing the endoplasmic reticulum lumen and a C-terminus facing the cytoplasm. The topological arrangement of AtDOK1 is similar to that of human enzyme); subcellular localization study
Source tissue: flower (floral meristem); inflorescence; the expression of AtDOK1 is limited to highly pluripotent cells although protein glycosylation is thought to be required ubiquitously in the entire plant body. AtDOK1 is highly expressed in emerging shoot apical meristems as well as inflorescence and floral meristems; seedling; shoot (apical meristem)
Variants: G471D (site-directed mutagenesis,inactive mutant); creation of leaky knockdown mutants of gene DOK1 by microRNA-mediated gene suppression technique. Knockout of gene DOK1 causes lethality, while the DOK1 knockdown mutants show an early flowering phenotype without any remarkable growth defect in vegetative tissues
Cloning: gene SEC59, Agrobacterium tumefaciens strain GV3101 is used to transform dok1-1 heterozygous plants with the Venus-tagged wild-type and mutant enzymes (DOK1-Venus fusion proteins), functional complementation of the Saccharomyces cerevisiae sec59 mutant, showing the temperature-sensitive growth phenotype, by expression of the His6-tagged Arabidopsis thaliana enzyme, the sec59 mutant expressing AtDOK1 (G741D) mutant fails to do so, quantitative RT-PCR expression analysis
Names used: At3g45040; AtDOK1; dolichol kinase 1